MNXR187631: reaction in the MetaNetX namespace

Reaction: alpha-D-glucose 1,6-bisphosphate + 2 H(+) + Myosin light chain = D-glucose 6-phosphate + [Pyruvate kinase] phosphate
Mass and charge balanced.
Compounds:
- alpha-D-glucose 1,6-bisphosphate (MNXM1102141; chebi:58392), C6H10O12P2, charge -4, SMILES O=P([O-])([O-])OC[C@H]1O[C@H](OP(=O)([O-])[O-])[C@H](O)[C@@H](O)[C@@H]1O
- H(+) (MNXM1; mnx:PROTON), H, charge 1, SMILES [H+]
- Myosin light chain (MNXM96087; keggC:C01003), C4H6N2O3*2, charge 0, SMILES [*]NC(=O)[C@H](CO)NC([*])=O
- D-glucose 6-phosphate (MNXM1364111; chebi:61548), C6H11O9P, charge -2, SMILES O=P([O-])([O-])OC[C@H]1OC(O)[C@H](O)[C@@H](O)[C@@H]1O
- [Pyruvate kinase] phosphate (MNXM93070; keggC:C03808), C4H7N2O6P*2, charge 0, SMILES [*]NC(=O)[C@H](COP(=O)(O)O)NC([*])=O

The same reaction in each source database:
- ModelSEED rxn47779: D-glucose-1,6-biphosphate + Myosin light chain = D-glucose-6-phosphate + [Pyruvate kinase] phosphate
